The hepatic amino acid metabolic network, integrating roles of hepatocytes, non-parenchymal cells (NPCs), and systemic regulators
Amino Acid Metabolism in Chronic Liver Disease: from Pathogenic Driver to Therapeutic Target. Yingchen Huang, et al. Int J Biol Sci. 2026;22(7). PMC13086007, F1

Schematic illustration of the hepatic amino acid metabolic network, integrating roles of hepatocytes, non-parenchymal cells (NPCs), and systemic regulators. In hepatocytes, amino acid uptake via transporters (e.g., SLC7A2, SLC38A2) fuels catabolism and anabolism, regulated by RAP1A and the ASS1-AMPK axis. Key regulatory hubs include the mTORC1-ATF4 positive feedback loop, which coordinates amino acid flux and synthesis, and the GCN2-eIF2α-ATF4 pathway, activated by amino acid deprivation. NPCs, including hepatic stellate cells (HSCs), cholangiocytes, and endothelial cells, contribute via paracrine signaling and specialized metabolism. Systemic integration occurs via the liver-pancreas axis, where hyperaminoacidemia stimulates glucagon release, activating hepatic PKA signaling to enhance catabolism. Gut microbiota-derived metabolites modulate hepatic metabolism through cGMP-PKG and PI3K/AKT pathways. Disruption of this network underlies pathologies such as steatosis, chronic liver disease, and HCC

Text mining of the figure suggests these Homo sapiens genes: RAP1A, SLC7A2, HGF, ASS1, MTOR, ATF4, ASNS, PHGDH, ACE2, GLS, CTNNB1
